Organism: Saccharomyces cerevisiae S288C
Source: YHTP2008, clusters from affinity purification and mass spectrometry

Subunits:
CIA1
MET18
RAD3

Related known complex: NEF3 complex; TFIIH complex

Complex: High-throughput cluster 180